Organism: Chlorobiales
Source: RegPrecise 3
Regulator type: Transcription factor
Regulation mode: repressor (activator)
Genomes: Chlorobium limicola DSM 245 (10 genes); Chlorobium phaeobacteroides DSM 266 (9 genes); Prosthecochloris vibrioformis DSM 265 (11 genes); Prosthecochloris aestuarii DSM 271 (7 genes); Pelodictyon luteolum DSM 273 (11 genes); Pelodictyon phaeoclathratiforme BU-1 (5 genes); Chlorobium chlorochromatii CaD3 (5 genes); Chlorobium ferrooxidans DSM 13031 (4 genes); Chlorobaculum parvum NCIB 8327 (5 genes); Chloroherpeton thalassium ATCC 35110 (5 genes)
Most common sites: ATTCGTTATATTCTTATTTGCATAACGAAT, GGTCGGAATAACCTGAAAGATATAACGAAA, TACCGTTATACCTTTTATTATATAACGAAT, AAGCGTTATATTTGAAAACTCATTACGACC, AACCGAAATACCTTTACTCATATAACGAAC, TTCCGTTATTTTCTAAATTATATAACGCCA

Regulated gene orthologs, most conserved first:
- modA (Molybdenum ABC transporter, periplasmic molybdenum-binding protein ModA (TC 3.A.1.8.1)): 10 of 10 genomes (Clim_0374, Cpha266_0454, Cvib_1492, Paes_1636, Plut_1708, Ppha_1998, Cag_0413, CferDRAFT_1916, Cpar_0445, Ctha_2014)
- modB (Molybdenum transport system permease protein ModB (TC 3.A.1.8.1)): 10 of 10 genomes (Clim_0372, Cpha266_0453, Cvib_1493, Paes_1637, Plut_1709, Ppha_1999, Cag_0414, CferDRAFT_1917, Cpar_0444, Ctha_2013)
- modC (Molybdenum transport ATP-binding protein ModC (TC 3.A.1.8.1)): 10 of 10 genomes (Clim_0371, Cpha266_0452, Cvib_1494, Paes_0417, Plut_1710, Ppha_1995, Cag_0415, CferDRAFT_1918, Cpar_0443, Ctha_2015)
- modD (Molybdenum transport system protein ModD): 7 of 10 genomes (Clim_0375, Cpha266_0455, Cvib_1491, Plut_1707, Cag_0412, CferDRAFT_1919, Cpar_0446)
- modX (Predicted molybdate-binding protein): 7 of 10 genomes (Clim_0373, Cpha266_0439, Paes_0415, Plut_1711, Ppha_1996, Cpar_0441, Ctha_2016)
- omp_mod (Predicted molybdenum transport TonB-dependent receptor): 7 of 10 genomes (Clim_0676, Cpha266_0440, Cvib_1353, Plut_1540, Ppha_1997, Cag_1253, Ctha_1484)
- modE (Molybdate-responsive transcriptional regulator ModE): 4 of 10 genomes (Clim_0673, Cvib_1354, Paes_1638, Plut_1543)
- moaA (Molybdenum cofactor biosynthesis protein MoaA): 3 of 10 genomes (Clim_0672, Cvib_1355, Plut_1544)

Regulog: ModE - Chlorobiales
Biological process: Molybdopterin biosynthesis
Effector: Molybdate
Regulator family: ModE
